Hoxc9 (MGI:MGI:96199)
GO-CAM causal activity model. Organism: Mus musculus.

Annotated activities:
- Hoxc9 acts causally upstream of or within embryonic skeletal system development (results in development of rib) [genetic interaction: PMID 17626057]
- Hoxc9 acts causally upstream of or within anterior/posterior pattern specification (occurs in L1 vertebra) [genetic interaction: PMID 17626057]
- Hoxc9 acts causally upstream of or within embryonic skeletal system morphogenesis [mutant phenotype: PMID 7547473]
- Hoxc9 acts causally upstream of or within anterior/posterior pattern specification (occurs in L2 vertebra) [genetic interaction: PMID 17626057]
- Hoxc9 acts causally upstream of or within anterior/posterior pattern specification (occurs in thoracic vertebra) [mutant phenotype: PMID 7547473]
- Hoxc9 acts causally upstream of or within embryonic skeletal system development (results in development of L3 vertebra) [genetic interaction: PMID 17626057]
- Hoxc9 acts causally upstream of or within embryonic skeletal system development (results in development of L1 vertebra) [genetic interaction: PMID 17626057]
- Hoxc9 acts causally upstream of or within anterior/posterior pattern specification (occurs in rib) [genetic interaction: PMID 17626057]
- Hoxc9 acts causally upstream of or within anterior/posterior pattern specification (occurs in L3 vertebra) [genetic interaction: PMID 17626057]
- Hoxc9 acts causally upstream of or within embryonic skeletal system development (results in development of L2 vertebra) [genetic interaction: PMID 17626057]
- Hoxc9 acts causally upstream of or within anterior/posterior pattern specification (occurs in L4 vertebra) [genetic interaction: PMID 17626057]
- Hoxc9 acts causally upstream of or within anterior/posterior pattern specification (occurs in lumbar vertebra) [mutant phenotype: PMID 7547473]
- Hoxc9 acts causally upstream of or within embryonic skeletal system development (results in development of sternum) [genetic interaction: PMID 17626057]
- Hoxc9 acts causally upstream of or within embryonic skeletal system development (results in development of L4 vertebra) [genetic interaction: PMID 17626057]
- Hoxc9 acts causally upstream of or within anterior/posterior pattern specification (occurs in sternum) [genetic interaction: PMID 17626057]